Organism: Bos taurus
Type: enzyme
General function: Involved in calcium ion binding
Specific function: Clathrin is the major protein of the polyhedral coat of coated pits and vesicles. Acts as component of the TACC3/ch-TOG/clathrin complex proposed to contribute to stabilization of kinetochore fibers of the mitotic spindle by acting as inter-microtubule bridge (By similarity).

## Associated metabolites
Calcium

Protein: Clathrin light chain A (gene CLTA, UniProt P04973, BMDBP02810)